ModelSEED biochemistry: EC 1.3.1 (part 1 of 5)

577 reactions.

rxn00668 | propanoyl-CoA:NADP+ 2-oxidoreductase | NADPH + H+ + Acrylyl-CoA => NADP + Propionyl-CoA | EC 1.3.1.-, 1.3.1.84; KEGG R00919; MetaCyc RXN-9087; Rhea 26454, 26455, 26456, 26457; also called Acrylyl-CoA reductase (NADPH); acrylyl-CoA reductase (NADPH); propanoyl-CoA:NADP+ oxidoreductase
rxn01588 | 3-Oxo-5beta-steroid:NADP+ delta4-oxidoreductase | NADPH + H+ + Progesterone <=> NADP + 5beta-Pregnane-3,20-dione | EC 1.3.1.-, 1.3.1.3, 1.3.1.M16, 1.3.99.6; KEGG R02219; MetaCyc RXN-9726; Rhea 46660, 46661, 46662, 46663; also called 3-Oxo-5beta-steroid: (acceptor) delta4-oxidoreductase
rxn03361 | R04910 | NADPH + 5-(3'-Carboxy-3'-oxopropenyl)-4,6-dihydroxypicolinate => NADP + 5-(3'-Carboxy-3'-oxopropyl)-4,6-dihydroxypicolinate | EC 1.3.1.-; KEGG R04910
rxn03557 | 2,5-dichloro-2,5-cyclohexadiene-1,4-diol:NAD+ oxidoreductase | NAD + 2,5-Dichloro-2,5-cyclohexadiene-1,4-diol => NADH + H+ + 2,5-Dichlorohydroquinone | EC 1.3.1.-; KEGG R05243; Rhea 15741, 15742, 15743, 15744
rxn03567 | R05395 | NADH + H+ + 2,3-Dihydroxy DDT => NAD + cis-2,3-Dihydrodiol DDT | EC 1.3.1.-; KEGG R05395
rxn03568 | R05396 | NADPH + H+ + 2,3-Dihydroxy DDT => NADP + cis-2,3-Dihydrodiol DDT | EC 1.3.1.-; KEGG R05396
rxn03620 | 1,6-dihydroxy-5-methylcyclohexa-2,4-dienecarboxylate:NAD+ oxidoreductase (decarboxylating) | NAD + 1,2-Dihydroxy-3-methylcyclohexa-3,5-dienecarboxylate => NADH + CO2 + 3-Methylcatechol | EC 1.3.1.-; KEGG R05309; BiGG DH3MCHCDH; also called 1,2-dihydrodihydroxybenzoate dehydrogenase; 1,6-dihydroxy-5-methylcyclohexa-2,4-dienecarboxylate:NAD+; oxidoreductase (decarboxylating)
rxn03698 | R05397 | NADH + H+ + 3,6-Dichlorocatechol => NAD + 3,6-Dichloro-cis-1,2-dihydroxycyclohexa-3,5-diene | EC 1.3.1.-; KEGG R05397; MetaCyc CHLOROBENDDH-RXN
rxn04422 | chalcone and stilbene synthase family protein | Isoliquiritigenin => 4-Coumaroyl-CoA | EC 1.3.1.-, 2.3.1.74; not balanced as written (MI:C:-15/H:-26/N:-7/O:-14/P:-3/S:-1|CI:4)
rxn05362 | 4-methyl-trans-hex-2-enoyl-ACP:NADP+ oxidoreductase (A-specific) | NADPH + H+ + 4-methyl-trans-hex-2-enoyl-ACP <=> NADP + 4-methyl-hexanoyl-ACP | EC 1.3.1.0
rxn05366 | 6-methyl-trans-oct-2-enoyl-ACP:NADP+ oxidoreductase (A-specific) | NADPH + H+ + 6-methyl-trans-oct-2-enoyl-ACP <=> NADP + 6-methyl-octanoyl-ACP | EC 1.3.1.0
rxn05370 | 8-methyl-trans-dec-2-enoyl-ACP:NADP+ oxidoreductase (A-specific) | NADPH + H+ + 8-methyl-trans-dec-2-enoyl-ACP <=> NADP + 8-methyl-decanoyl-ACP | EC 1.3.1.0
rxn05374 | 10-methyl-trans-dodec-2-enoyl-ACP:NADP+ oxidoreductase (A-specific) | NADPH + H+ + 10-methyl-trans-dodec-2-enoyl-ACP <=> NADP + 10-methyl-dodecanoyl-ACP | EC 1.3.1.0
rxn05378 | 12-methyl-trans-tetra-dec-2-enoyl-ACP:NADP+ oxidoreductase (A-specific) | NADPH + H+ + 12-methyl-trans-tetra-dec-2-enoyl-ACP <=> NADP + 12-methyl-tetra-decanoyl-ACP | EC 1.3.1.0; not balanced as written (CI:-1)
rxn05382 | 14-methyl-trans-hexa-dec-2-enoyl-ACP:NADP+ oxidoreductase (A-specific) | NADPH + H+ + 14-methyl-trans-hexa-dec-2-enoyl-ACP <=> NADP + 14-methyl-hexa-decanoyl-ACP | EC 1.3.1.0; not balanced as written (CI:-1)
rxn05387 | 5-methyl-trans-hex-2-enoyl-ACP:NADP+ oxidoreductase (A-specific) | NADPH + H+ + 5-methyl-trans-hex-2-enoyl-ACP <=> NADP + 5-methyl-hexanoyl-ACP | EC 1.3.1.0
rxn05391 | 7-methyl-trans-oct-2-enoyl-ACP:NADP+ oxidoreductase (A-specific) | NADPH + H+ + 7-methyl-trans-oct-2-enoyl-ACP <=> NADP + 7-methyl-octanoyl-ACP | EC 1.3.1.0
rxn05395 | 9-methyl-trans-dec-2-enoyl-ACP:NADP+ oxidoreductase (A-specific) | NADPH + H+ + 9-methyl-trans-dec-2-enoyl-ACP <=> NADP + 9-methyl-decanoyl-ACP | EC 1.3.1.0
rxn05399 | 11-methyl-trans-dodec-2-enoyl-ACP:NADP+ oxidoreductase (A-specific) | NADPH + H+ + 11-methyl-trans-dodec-2-enoyl-ACP <=> NADP + 11-methyl-dodecanoyl-ACP | EC 1.3.1.0
rxn05403 | 13-methyl-trans-tetra-dec-2-enoyl-ACP:NADP+ oxidoreductase (A-specific) | NADPH + H+ + 13-methyl-trans-tetra-dec-2-enoyl-ACP <=> NADP + 13-methyl-tetra-decanoyl-ACP | EC 1.3.1.0; not balanced as written (CI:-1)
rxn05407 | 15-methyl-trans-hexa-dec-2-enoyl-ACP:NADP+ oxidoreductase (A-specific) | NADPH + H+ + 15-methyl-trans-hexa-dec-2-enoyl-ACP <=> NADP + 15-methyl-hexa-decanoyl-ACP | EC 1.3.1.0; not balanced as written (CI:-1)
rxn05412 | 4-methyl-trans-pent-2-enoyl-ACP:NADP+ oxidoreductase (A-specific) | NADPH + H+ + 4-methyl-trans-pent-2-enoyl-ACP <=> NADP + 4-methyl-pentanoyl-ACP | EC 1.3.1.0
rxn05416 | 6-methyl-trans-hept-2-enoyl-ACP:NADP+ oxidoreductase (A-specific) | NADPH + H+ + 6-methyl-trans-hept-2-enoyl-ACP <=> NADP + 6-methyl-heptanoyl-ACP | EC 1.3.1.0
rxn05420 | 8-methyl-trans-non-2-enoyl-ACP:NADP+ oxidoreductase (A-specific) | NADPH + H+ + 8-methyl-trans-non-2-enoyl-ACP <=> NADP + 8-methyl-nonanoyl-ACP | EC 1.3.1.0
rxn05424 | 10-methyl-trans-undec-2-enoyl-ACP:NADP+ oxidoreductase (A-specific) | NADPH + H+ + 10-methyl-trans-undec-2-enoyl-ACP <=> NADP + 10-methyl-undecanoyl-ACP | EC 1.3.1.0
rxn05428 | 12-methyl-trans-tridec-2-enoyl-ACP:NADP+ oxidoreductase (A-specific) | NADPH + H+ + 12-methyl-trans-tridec-2-enoyl-ACP <=> NADP + 12-methyl-tridecanoyl-ACP | EC 1.3.1.0; not balanced as written (CI:-1)
rxn05432 | 14-methyl-trans-pentadec-2-enoyl-ACP:NADP+ oxidoreductase (A-specific) | NADPH + H+ + 14-methyl-trans-pentadec-2-enoyl-ACP <=> NADP + 14-methyl-pentadecanoyl-ACP | EC 1.3.1.0; not balanced as written (CI:-1)
rxn05433 | 4-methyl-trans-hex-2-enoyl-ACP:NAD+ oxidoreductase (A-specific) | NADH + H+ + 4-methyl-trans-hex-2-enoyl-ACP <=> NAD + 4-methyl-hexanoyl-ACP | EC 1.3.1.0
rxn05434 | 6-methyl-trans-oct-2-enoyl-ACP:NAD+ oxidoreductase (A-specific) | NADH + H+ + 6-methyl-trans-oct-2-enoyl-ACP <=> NAD + 6-methyl-octanoyl-ACP | EC 1.3.1.0
rxn05435 | 8-methyl-trans-dec-2-enoyl-ACP:NAD+ oxidoreductase (A-specific) | NADH + H+ + 8-methyl-trans-dec-2-enoyl-ACP <=> NAD + 8-methyl-decanoyl-ACP | EC 1.3.1.0
rxn05436 | 10-methyl-trans-dodec-2-enoyl-ACP:NAD+ oxidoreductase (A-specific) | NADH + H+ + 10-methyl-trans-dodec-2-enoyl-ACP <=> NAD + 10-methyl-dodecanoyl-ACP | EC 1.3.1.0
rxn05437 | 12-methyl-trans-tetra-dec-2-enoyl-ACP:NAD+ oxidoreductase (A-specific) | NADH + H+ + 12-methyl-trans-tetra-dec-2-enoyl-ACP <=> NAD + 12-methyl-tetra-decanoyl-ACP | EC 1.3.1.0; not balanced as written (CI:-1)
rxn05438 | 14-methyl-trans-hexa-dec-2-enoyl-ACP:NAD+ oxidoreductase (A-specific) | NADH + H+ + 14-methyl-trans-hexa-dec-2-enoyl-ACP <=> NAD + 14-methyl-hexa-decanoyl-ACP | EC 1.3.1.0; not balanced as written (CI:-1)
rxn05439 | 5-methyl-trans-hex-2-enoyl-ACP:NAD+ oxidoreductase (A-specific) | NADH + H+ + 5-methyl-trans-hex-2-enoyl-ACP <=> NAD + 5-methyl-hexanoyl-ACP | EC 1.3.1.0
rxn05440 | 7-methyl-trans-oct-2-enoyl-ACP:NAD+ oxidoreductase (A-specific) | NADH + H+ + 7-methyl-trans-oct-2-enoyl-ACP <=> NAD + 7-methyl-octanoyl-ACP | EC 1.3.1.0
rxn05441 | 9-methyl-trans-dec-2-enoyl-ACP:NAD+ oxidoreductase (A-specific) | NADH + H+ + 9-methyl-trans-dec-2-enoyl-ACP <=> NAD + 9-methyl-decanoyl-ACP | EC 1.3.1.0
rxn05442 | 11-methyl-trans-dodec-2-enoyl-ACP:NAD+ oxidoreductase (A-specific) | NADH + H+ + 11-methyl-trans-dodec-2-enoyl-ACP <=> NAD + 11-methyl-dodecanoyl-ACP | EC 1.3.1.0
rxn05443 | 13-methyl-trans-tetra-dec-2-enoyl-ACP:NAD+ oxidoreductase (A-specific) | NADH + H+ + 13-methyl-trans-tetra-dec-2-enoyl-ACP <=> NAD + 13-methyl-tetra-decanoyl-ACP | EC 1.3.1.0; not balanced as written (CI:-1)
rxn05444 | 15-methyl-trans-hexa-dec-2-enoyl-ACP:NAD+ oxidoreductase (A-specific) | NADH + H+ + 15-methyl-trans-hexa-dec-2-enoyl-ACP <=> NAD + 15-methyl-hexa-decanoyl-ACP | EC 1.3.1.0; not balanced as written (CI:-1)
rxn05445 | 4-methyl-trans-pent-2-enoyl-ACP:NAD+ oxidoreductase (A-specific) | NADH + H+ + 4-methyl-trans-pent-2-enoyl-ACP <=> NAD + 4-methyl-pentanoyl-ACP | EC 1.3.1.0
rxn05446 | 6-methyl-trans-hept-2-enoyl-ACP:NAD+ oxidoreductase (A-specific) | NADH + H+ + 6-methyl-trans-hept-2-enoyl-ACP <=> NAD + 6-methyl-heptanoyl-ACP | EC 1.3.1.0
rxn05447 | 8-methyl-trans-non-2-enoyl-ACP:NAD+ oxidoreductase (A-specific) | NADH + H+ + 8-methyl-trans-non-2-enoyl-ACP <=> NAD + 8-methyl-nonanoyl-ACP | EC 1.3.1.0
rxn05448 | 10-methyl-trans-undec-2-enoyl-ACP:NAD+ oxidoreductase (A-specific) | NADH + H+ + 10-methyl-trans-undec-2-enoyl-ACP <=> NAD + 10-methyl-undecanoyl-ACP | EC 1.3.1.0
rxn05449 | 12-methyl-trans-tridec-2-enoyl-ACP:NAD+ oxidoreductase (A-specific) | NADH + H+ + 12-methyl-trans-tridec-2-enoyl-ACP <=> NAD + 12-methyl-tridecanoyl-ACP | EC 1.3.1.0; not balanced as written (CI:-1)
rxn05450 | 14-methyl-trans-pentadec-2-enoyl-ACP:NAD+ oxidoreductase (A-specific) | NADH + H+ + 14-methyl-trans-pentadec-2-enoyl-ACP <=> NAD + 14-methyl-pentadecanoyl-ACP | EC 1.3.1.0; not balanced as written (CI:-1)
rxn05463 | Octodecanoyl-ACP:NADP+ oxidoreductase (A-specific) | NADPH + H+ + trans-Octodec-2-enoyl-ACP <=> NADP + Octodecanoyl-ACP | EC 1.3.1.0; not balanced as written (CI:-1)
rxn05464 | trans-Octodec-2-enoyl-ACP:NAD+ oxidoreductase (A-specific) | NADH + H+ + trans-Octodec-2-enoyl-ACP <=> NAD + Octodecanoyl-ACP | EC 1.3.1.0; not balanced as written (CI:-1)
rxn07219 | malonyl-CoA:4-coumaroyl-CoA malonyltransferase (cyclizing, reducing) | NADPH + 4 H+ + 3 Malonyl-CoA + 4-Coumaroyl-CoA => H2O + NADP + 4 CoA + 3 CO2 + Isoliquiritigenin | EC 1.3.1.-, 2.3.1.170, 2.3.1.74; KEGG R06568; MetaCyc RXN-3142; also called 6'-deoxychalcone synthase
rxn07273 | Campest-4-en-3-one,NADPH:steroid 5alpha-reductase | NADPH + H+ + Campest-4-en-3-one <=> NADP + 5alpha-Campestan-3-one | EC 1.3.1.-, 1.3.99.-; KEGG R07429; MetaCyc RXN-711; Rhea 54416, 54417, 54418, 54419; also called 5alpha-campestan-3-one:NADP+ delta4-oxidoreductase
rxn07280 | 22alpha-Hydroxy-campest-4-en-3-one,NADPH:steroid 5alpha-reductase | NADPH + H+ + 22alpha-Hydroxy-campest-4-en-3-one <=> NADP + 22alpha-Hydroxy-5alpha-campestan-3-one | EC 1.3.1.-, 1.3.99.-; KEGG R07447; MetaCyc RXN-4229; Rhea 69987, 69988, 69989, 69990; also called 22alpha-hydroxy-5alpha-campestan-3-one:NADP+ delta4-oxidoreductase
rxn07575 | R07761 | NADPH + H+ + (2E)-Octadecenoyl-CoA => NADP + strcoa | EC 1.3.1.-, 1.3.1.38, 1.3.1.93; dG'0 -15.5 +/- 0.4 kcal/mol (eQuilibrator); KEGG R07761; MetaCyc RXN-9546, TRANSENOYLCOARED-RXN; Rhea 35351, 35352, 35353, 35354; also called octadecanoyl-CoA:NADP+ trans-2-oxidoreductase; trans-2,3-stearoyl-CoA-reductase (NADPH, B-specific)
rxn07579 | R07765 | NADH + (2E)-Octadecenoyl-[acp] <=> NAD + Stearoyl-[acyl-carrier protein] | EC 1.3.1.-, 1.3.1.9; KEGG R07765; MetaCyc RXN-9635; also called octadecanoyl-[acp]:NAD+ trans-2-oxidoreductase; trans-octadec-2-enoyl-[acyl-carrier-protein] reductase; not balanced as written (CI:1)
rxn07611 | R07804 | (+)-(1R,2S)-cis-3,4-Dihydroxy-3,4-dihyd => 2 H+ + 3,4-Dihydroxyfluorene | EC 1.3.1.-; KEGG R07804; not balanced as written (CI:2)
rxn07894 | R08105 | NAD + 4-Fluorocyclohexadiene-cis,cis-1,2-diol <=> NADH + H+ + 4-Fluorocatechol | EC 1.3.1.-; KEGG R08105
rxn07910 | R08122 | Catechol => 2-Fluorocyclohexadiene-cis,cis-1,2-diol-1-carboxylate | EC 1.3.1.-; KEGG R08122; not balanced as written (MI:C:-1/F:-1/O:-2|CI:1)
rxn07911 | R08123 | 3-Fluorocatechol => 6-Fluorocyclohexadiene-cis,cis-1,2-diol-1-carboxylate | EC 1.3.1.-; KEGG R08123; not balanced as written (MI:C:-1/H:-1/O:-2|CI:1)
rxn14094 | tetrahydrogeranylgeranyl-diphosphate:NADP+ oxidoreductase | NADPH + H+ + Dihydrogeranylgeranyl diphosphate => NADP + Tetrahydrogeranylgeranyl diphosphate | EC 1.3.1.-; dG'0 -14.7 +/- 0.5 kcal/mol (eQuilibrator); KEGG R08755; MetaCyc RXN-7659
rxn14142 | dihydrogeranylgeranyl-diphosphate:NADP+ oxidoreductase | NADPH + H+ + Geranylgeranyl diphosphate => NADP + Dihydrogeranylgeranyl diphosphate | EC 1.3.1.-; dG'0 -14.7 +/- 0.5 kcal/mol (eQuilibrator); KEGG R08754; MetaCyc RXN-7658
rxn14261 | phytyl-diphosphate:NADP+ oxidoreductase | NADPH + H+ + Tetrahydrogeranylgeranyl diphosphate => NADP + Phytyl diphosphate | EC 1.3.1.-; dG'0 -14.7 +/- 0.5 kcal/mol (eQuilibrator); KEGG R08756; MetaCyc RXN-7660
rxn15994 | R09132 | NAD + cis-Chlorobenzene dihydrodiol => NADH + 2 H+ + Tetrachlorocatechol | EC 1.3.1.-; KEGG R09132
rxn15995 | R09133 | NADP + cis-Chlorobenzene dihydrodiol => NADPH + 2 H+ + Tetrachlorocatechol | EC 1.3.1.-; KEGG R09133
rxn16075 | R09213 | NAD + 4,6-Dichloro-3-methyl-cis-1,2-dihydroxycyclohexa-3,5-diene => NADH + H+ + 4,6-Dichloro-3-methylcatechol | EC 1.3.1.-; KEGG R09213
rxn16090 | R09228 | NAD + Phthalate 3,4-cis-dihydrodiol <=> NADH + H+ + 3,4-Dihydroxyphthalate | EC 1.3.1.-; KEGG R09228; MetaCyc RXN5F9-56; also called phthalate 3,4-cis-dihydrodiol dehydrogenase
rxn16287 | R09449 | NADPH + 2 H+ + trans-2-Enoyl-CoA <=> NADP + Long-chain acyl-CoA | EC 1.3.1.-; KEGG R09449; also called very-long-chain acyl-CoA:NADP+ oxidoreductase; not balanced as written (MI:R:-1|CI:-1)
rxn19044 | trans-docosan-2-enoyl-CoA reductase | NADPH + H+ + (2E)-docosenoyl-CoA => NADP + Behenoyl-CoA | EC 1.3.1.-; dG'0 -15.5 +/- 0.4 kcal/mol (eQuilibrator); MetaCyc RXN-13307, TRANSENOYLCOARED-RXN; Rhea 39191, 39192, 39193, 39194
rxn19045 | trans-lignocero-2-enoyl-CoA reductase | NADPH + H+ + (2E)-lignocerenoyl-CoA => NADP + Lignoceroyl-CoA | EC 1.3.1.-; dG'0 -15.5 +/- 0.4 kcal/mol (eQuilibrator); MetaCyc RXN-13308, TRANSENOYLCOARED-RXN; Rhea 39203, 39204, 39205, 39206
rxn19046 | trans-arachidon-2-enoyl-CoA reductase | NADPH + H+ + (2E)-arachidoenoyl-CoA => NADP + Icosanoyl-CoA | EC 1.3.1.-; dG'0 -15.5 +/- 0.4 kcal/mol (eQuilibrator); MetaCyc RXN-13306, TRANSENOYLCOARED-RXN; Rhea 39179, 39180, 39181, 39182
rxn19047 | trans-cerot-2-enoyl-CoA reductase | NADPH + H+ + (2E)-cerotenoyl-CoA => NADP + cerotoyl-CoA | EC 1.3.1.-; dG'0 -15.5 +/- 0.4 kcal/mol (eQuilibrator); MetaCyc RXN-13309, TRANSENOYLCOARED-RXN; Rhea 39215, 39216, 39217, 39218
rxn22013 | daidzein reductase | NADPH + 2 H+ + Daidzein <=> NADP + (S)-4',7-dihydroxyisoflavanone | EC 1.3.1.-; MetaCyc RXN-11640
rxn22208 | sterol,NADPH:oxygen oxidoreductase (14-methyl cleaving) | 3 NADPH + 4alpha-methyl-5alpha-cholesta-8,14,24-trien-3beta-ol => 3 NADP + H+ + 4-methylzymosterol | EC 1.3.1.-; MetaCyc RXN-11878; not balanced as written (CI:4)
rxn22407 | 17beta-hydroxysteroid:NADP+ 17-oxidoreductase | NADP + Androstanedione <=> NADPH + H+ + Androstenedione | EC 1.3.1.-; KEGG R10242; MetaCyc RXN-12124, RXN-22011; Rhea 50816, 50817, 50818, 50819; also called 5alpha-androstane-3,17-dione:NADP+ delta4-oxidoreductase
rxn22729 | RXN-12267.c | NADPH + H+ + Enones <=> NADP + LONG-CHAIN-KETONE | EC 1.3.1.-; MetaCyc RXN-12267; not balanced as written (MI:C:-1/R:-2)
rxn22745 | RXN-12281.c | NADPH + H+ + Propenal => NADP + Propanal | EC 1.3.1.-; dG'0 -16.2 +/- 0.5 kcal/mol (eQuilibrator); MetaCyc RXN-12281; Rhea 64716, 64717, 64718, 64719
rxn22746 | RXN-12281.d | NADPH + H+ + Propenal => NADP + Propanal | EC 1.3.1.-; dG'0 -16.2 +/- 0.5 kcal/mol (eQuilibrator); MetaCyc RXN-12281; Rhea 64716, 64717, 64718, 64719; obsolete duplicate of rxn22745
rxn22750 | RXN-12292.c | NADPH + H+ + (Z)-but-2-enal => NADP + Butanal | EC 1.3.1.-; MetaCyc RXN-12292
rxn22751 | RXN-12292.d | NADPH + H+ + (Z)-but-2-enal => NADP + Butanal | EC 1.3.1.-; MetaCyc RXN-12292; obsolete duplicate of rxn22750
rxn22752 | RXN-12293.c | NADPH + H+ + 1-buten-3-one => NADP + MEK | EC 1.3.1.-; dG'0 -16.2 +/- 0.5 kcal/mol (eQuilibrator); MetaCyc RXN-12293; Rhea 66440, 66441, 66442, 66443
rxn22753 | RXN-12293.d | NADPH + H+ + 1-buten-3-one => NADP + MEK | EC 1.3.1.-; dG'0 -16.2 +/- 0.5 kcal/mol (eQuilibrator); MetaCyc RXN-12293; Rhea 66440, 66441, 66442, 66443; obsolete duplicate of rxn22752
rxn22755 | RXN-12295.c | NADPH + H+ + 1-penten-3-one => NADP + 1-pentan-3-one | EC 1.3.1.-; dG'0 -16.2 +/- 0.5 kcal/mol (eQuilibrator); MetaCyc RXN-12295; Rhea 66436, 66437, 66438, 66439
rxn22756 | RXN-12295.d | NADPH + H+ + 1-penten-3-one => NADP + 1-pentan-3-one | EC 1.3.1.-; dG'0 -16.2 +/- 0.5 kcal/mol (eQuilibrator); MetaCyc RXN-12295; Rhea 66436, 66437, 66438, 66439; obsolete duplicate of rxn22755
rxn22757 | RXN-12296.c | NADPH + H+ + (E)-2-hexen-4-one => NADP + 3-hexanone | EC 1.3.1.-; dG'0 -15.5 +/- 0.4 kcal/mol (eQuilibrator); MetaCyc RXN-12296; Rhea 66444, 66445, 66446, 66447
rxn22758 | RXN-12296.d | NADPH + H+ + (E)-2-hexen-4-one => NADP + 3-hexanone | EC 1.3.1.-; dG'0 -15.5 +/- 0.4 kcal/mol (eQuilibrator); MetaCyc RXN-12296; Rhea 66444, 66445, 66446, 66447; obsolete duplicate of rxn22757
rxn23282 | RXN-12971.c | NADH + H+ + dihomo gamma linolenoyl-2-enoyl [acp] <=> NAD + a dihomo gamma linolenoyl [acp] | EC 1.3.1.-; MetaCyc RXN-12971
rxn23300 | RXN-12997.c | NADH + H+ + eicosatrienoyl-2-enoyl [acp] <=> NAD + EICOSATRIENOYL-ACP | EC 1.3.1.-; MetaCyc RXN-12997; not balanced as written (CPDFORMERROR)
rxn23314 | RXN-13010.c | NADH + H+ + DOCOSAPENTAENOYL-2-ENOYL-ACP <=> NAD + DOCOSAPENTAENOYL-ACP | EC 1.3.1.-; MetaCyc RXN-13010
rxn23386 | dihydrodaidzein reductase | NADPH + H+ + (S)-4',7-dihydroxyisoflavanone <=> NADP + (3R,4S)-tetrahydrodaidzein | EC 1.3.1.-; dG'0 -2.1 +/- 0.4 kcal/mol (eQuilibrator); MetaCyc RXN-13101
rxn23504 | RXN-13246.c | 16-hydroxy-hentriaconta-3,6,9,12,19,22,25,28-octaene-15-oyl-CoA => CoA + CO2 + 3,6,9,12,15,19,22,25,28-hentriacontanonaene | EC 1.3.1.-; MetaCyc RXN-13246
rxn23567 | trans-arachidon-2-enoyl-CoA reductase | NADPH + H+ + (2E)-arachidoenoyl-CoA => NADP + Icosanoyl-CoA | EC 1.3.1.-; dG'0 -15.5 +/- 0.4 kcal/mol (eQuilibrator); MetaCyc RXN-13306, TRANSENOYLCOARED-RXN; Rhea 39179, 39180, 39181, 39182; obsolete duplicate of rxn19046
rxn23568 | trans-docosan-2-enoyl-CoA reductase | NADPH + H+ + (2E)-docosenoyl-CoA => NADP + Behenoyl-CoA | EC 1.3.1.-; dG'0 -15.5 +/- 0.4 kcal/mol (eQuilibrator); MetaCyc RXN-13307, TRANSENOYLCOARED-RXN; Rhea 39191, 39192, 39193, 39194; obsolete duplicate of rxn19044
rxn23569 | trans-lignocero-2-enoyl-CoA reductase | NADPH + H+ + (2E)-lignocerenoyl-CoA => NADP + Lignoceroyl-CoA | EC 1.3.1.-; dG'0 -15.5 +/- 0.4 kcal/mol (eQuilibrator); MetaCyc RXN-13308, TRANSENOYLCOARED-RXN; Rhea 39203, 39204, 39205, 39206; obsolete duplicate of rxn19045
rxn23570 | trans-cerot-2-enoyl-CoA reductase | NADPH + H+ + (2E)-cerotenoyl-CoA => NADP + cerotoyl-CoA | EC 1.3.1.-; dG'0 -15.5 +/- 0.4 kcal/mol (eQuilibrator); MetaCyc RXN-13309, TRANSENOYLCOARED-RXN; Rhea 39215, 39216, 39217, 39218; obsolete duplicate of rxn19047
rxn23910 | RXN-4242.c | NADPH + H+ + crinosterol => NADP + Campesterol | EC 1.3.1.-; dG'0 -15.5 +/- 0.4 kcal/mol (eQuilibrator); MetaCyc RXN-4242
rxn23911 | RXN-4243.c | NADPH + O2 + H+ + Sitosterol => 2 H2O + NADP + Stigmasterol | EC 1.3.1.-; MetaCyc RXN-4243; Rhea 46576, 46577, 46578, 46579
rxn24354 | RXN-7658.d | NADPH + H+ + Geranylgeranyl diphosphate => NADP + Dihydrogeranylgeranyl diphosphate | EC 1.3.1.-; dG'0 -14.7 +/- 0.5 kcal/mol (eQuilibrator); KEGG R08754; MetaCyc RXN-7658; also called dihydrogeranylgeranyl-diphosphate:NADP+ oxidoreductase; obsolete duplicate of rxn14142
rxn24355 | RXN-7659.d | NADPH + H+ + Dihydrogeranylgeranyl diphosphate => NADP + Tetrahydrogeranylgeranyl diphosphate | EC 1.3.1.-; dG'0 -14.7 +/- 0.5 kcal/mol (eQuilibrator); KEGG R08755; MetaCyc RXN-7659; also called tetrahydrogeranylgeranyl-diphosphate:NADP+ oxidoreductase; obsolete duplicate of rxn14094
rxn24356 | RXN-7660.d | NADPH + H+ + Tetrahydrogeranylgeranyl diphosphate => NADP + Phytyl diphosphate | EC 1.3.1.-; dG'0 -14.7 +/- 0.5 kcal/mol (eQuilibrator); KEGG R08756; MetaCyc RXN-7660; also called phytyl-diphosphate:NADP+ oxidoreductase; obsolete duplicate of rxn14261
rxn24358 | RXN-7664.c | NADPH + H+ + GG-chl a <=> NADP + dihydroGG-chl a | EC 1.3.1.-; MetaCyc RXN-7664
rxn24359 | RXN-7664.d | NADPH + H+ + GG-chl a <=> NADP + dihydroGG-chl a | EC 1.3.1.-; MetaCyc RXN-7664; obsolete duplicate of rxn24358
rxn24360 | RXN-7665.c | NADPH + H+ + dihydroGG-chl a <=> NADP + tetrahydroGG-chl a | EC 1.3.1.-; MetaCyc RXN-7665
rxn24361 | RXN-7665.d | NADPH + H+ + dihydroGG-chl a <=> NADP + tetrahydroGG-chl a | EC 1.3.1.-; MetaCyc RXN-7665; obsolete duplicate of rxn24360
rxn24362 | RXN-7666.c | NADPH + 2 H+ + tetrahydroGG-chl a <=> NADP + Chlorophyll a | EC 1.3.1.-; MetaCyc RXN-7666
rxn24363 | RXN-7666.d | NADPH + 2 H+ + tetrahydroGG-chl a <=> NADP + Chlorophyll a | EC 1.3.1.-; MetaCyc RXN-7666; obsolete duplicate of rxn24362
rxn24409 | very-long-chain enoyl-CoA reductase | NADP + Very-long-Chain-234-Saturated-acyl-CoAs <=> NADPH + H+ + Very-Long-Chain-Trans-23-Dehydroacyl-CoA | EC 1.3.1.-; MetaCyc RXN-7711
rxn24410 | very-long-chain enoyl-CoA reductase | NADP + Very-long-Chain-234-Saturated-acyl-CoAs <=> NADPH + H+ + Very-Long-Chain-Trans-23-Dehydroacyl-CoA | EC 1.3.1.-; MetaCyc RXN-7711; obsolete duplicate of rxn24409
rxn24583 | artemisinic aldehyde delta11(13) reductase | NADPH + H+ + artemisinic aldehyde => NADP + (11R)-dihydroartemisinic aldehyde | EC 1.3.1.-, 1.3.1.92; dG'0 -15.4 +/- 0.4 kcal/mol (eQuilibrator); KEGG R10075; MetaCyc RXN-8053; Rhea 32883, 32884, 32885, 32886; also called (11R)-dihydroartemisinic-aldehyde:NADP+ Delta11(13)-oxidoreductase
rxn24845 | RXN-8352.c | NADPH + O2 + H+ + (24S)-methylcholest-5-en-3beta-ol => 2 H2O + NADP + Brassicasterol | EC 1.3.1.-; MetaCyc RXN-8352
rxn24942 | RXN-8459.c | NADPH + H+ + p-Hydroxybenzalacetone => NADP + 4-hydroxyphenylbutan-2-one | EC 1.3.1.-; dG'0 -15.5 +/- 0.4 kcal/mol (eQuilibrator); MetaCyc RXN-8459
rxn25242 | RXN-8936.c | NADPH + H+ + (-)-Medicarpin <=> NADP + Vestitol | EC 1.3.1.-; MetaCyc RXN-8936
rxn25652 | trans-2,3-stearoyl-CoA-reductase (NADPH, B-specific) | NADPH + H+ + (2E)-Octadecenoyl-CoA => NADP + strcoa | EC 1.3.1.-, 1.3.1.38, 1.3.1.93; dG'0 -15.5 +/- 0.4 kcal/mol (eQuilibrator); KEGG R07761; MetaCyc RXN-9546, TRANSENOYLCOARED-RXN; Rhea 35351, 35352, 35353, 35354; also called octadecanoyl-CoA:NADP+ trans-2-oxidoreductase; obsolete duplicate of rxn07575
rxn25659 | Petrosel-2-enoyl acyl-carrier-protein reductase | NADP + Petroselinoyl-ACPs <=> NADPH + H+ + Petrosel-2-enoyl-ACPs | EC 1.3.1.-; MetaCyc RXN-9554; also called Petrosel-2-enoyl-ACP reductase; Petrosel-2-enoyl-[acyl-carrier protein] reductase (NADPH, B-specific)
rxn25720 | trans-octadec-2-enoyl-[acyl-carrier-protein] reductase | NAD + Stearoyl-[acyl-carrier protein] <=> NADH + (2E)-Octadecenoyl-[acp] | EC 1.3.1.-, 1.3.1.9; KEGG R07765; MetaCyc RXN-9635; also called octadecanoyl-[acp]:NAD+ trans-2-oxidoreductase; not balanced as written (CI:-1); obsolete duplicate of rxn07579
rxn25902 | 3-Chloro-3,5-cyclohexadiene-l,2-diol-1-carboxylate dehydrogenase | NAD + 3-chloro-3,5-cyclohexadiene-l,2-diol-1-carboxylate => NADH + CO2 + 3-Chlorocatechol | EC 1.3.1.-; MetaCyc RXN-9873
rxn25903 | 5-Chloro-3,5-cyclohexadiene-l,2-diol-1-carboxylate dehydrogenase | NAD + 5-chloro-3,5-cyclohexadiene-l,2-diol-1-carboxylate => NADH + CO2 + 4-Chlorocatechol | EC 1.3.1.-; MetaCyc RXN-9874
rxn26491 | RXN1A0-6303.c | NADPH + 2 H+ + Actinorhodin-Intermediate-1 <=> NADP + Actinorhodin-Intermediate-2 | EC 1.3.1.-; MetaCyc RXN1A0-6303
rxn28228 | RXN-13445.c | 2 H+ + docosapentaenoyl-2-enoyl-CoA <=> docosapentaenoyl-CoA | EC 1.3.1.-; not balanced as written (CI:2)
rxn31698 | 2,5-dichloro-2,5-cyclohexadiene-1,4-diol:NAD+ oxidoreductase | NAD + 2,5-Dichloro-2,5-cyclohexadiene-1,4-diol => NADH + ADP + 2,5-Dichlorohydroquinone | EC 1.3.1.-; not balanced as written (MI:C:10/H:11/N:5/O:10/P:2|CI:-4)
rxn31701 | R05397_c | NAD + 3,6-Dichloro-cis-1,2-dihydroxycyclohexa-3,5-diene => NADH + ADP + 3,6-Dichlorocatechol | EC 1.3.1.-; not balanced as written (MI:C:10/H:11/N:5/O:10/P:2|CI:-4)
rxn31728 | R08123_c | 6-Fluorocyclohexadiene-cis,cis-1,2-diol-1-carboxylate => ADP + 3-Fluorocatechol | EC 1.3.1.-; not balanced as written (MI:C:9/H:11/N:5/O:8/P:2|CI:-2)
rxn33350 | 22alpha-Hydroxy-campest-4-en-3-one,NADPH:steroid 5alpha-reductase | NADPH + H+ + 22alpha-Hydroxy-campest-4-en-3-one <=> NADP + 22alpha-Hydroxy-5alpha-campestan-3-one | EC 1.3.1.-, 1.3.99.-; KEGG R07447; MetaCyc RXN-4229; Rhea 69987, 69988, 69989, 69990; also called 22alpha-hydroxy-5alpha-campestan-3-one:NADP+ delta4-oxidoreductase; obsolete duplicate of rxn07280, rxn33351, rxn33357
rxn33351 | 22alpha-Hydroxy-campest-4-en-3-one,NADPH:steroid 5alpha-reductase | NADPH + H+ + 22alpha-Hydroxy-campest-4-en-3-one <=> NADP + 22alpha-Hydroxy-5alpha-campestan-3-one | EC 1.3.1.-, 1.3.99.-; KEGG R07447; MetaCyc RXN-4229; Rhea 69987, 69988, 69989, 69990; also called 22alpha-hydroxy-5alpha-campestan-3-one:NADP+ delta4-oxidoreductase; obsolete duplicate of rxn07280, rxn33350, rxn33357
rxn33357 | 22alpha-Hydroxy-campest-4-en-3-one,NADPH:steroid 5alpha-reductase | NADPH + H+ + 22alpha-Hydroxy-campest-4-en-3-one <=> NADP + 22alpha-Hydroxy-5alpha-campestan-3-one | EC 1.3.1.-, 1.3.99.-; KEGG R07447; MetaCyc RXN-4229; Rhea 69987, 69988, 69989, 69990; also called 22alpha-hydroxy-5alpha-campestan-3-one:NADP+ delta4-oxidoreductase; obsolete duplicate of rxn07280, rxn33350, rxn33351
rxn35427 | propanoyl-CoA:NADP+ 2-oxidoreductase, nucleus | NADPH + H+ + Acrylyl-CoA => NADP + Propionyl-CoA | EC 1.3.1.-, 1.3.1.84; KEGG R00919; MetaCyc RXN-9087; Rhea 26454, 26455, 26456, 26457; also called Acrylyl-CoA reductase (NADPH); acrylyl-CoA reductase (NADPH); propanoyl-CoA:NADP+ 2-oxidoreductase; propanoyl-CoA:NADP+ oxidoreductase; obsolete duplicate of rxn00668
rxn42116 | unnamed reaction | NAD + (4R)-4-(hydroxymethyl)-3-(5-methylhexanoyl)oxolan-2-one => NADH + H+ + 4-(hydroxymethyl)-3-(5-methylhexanoyl)-5H-furan-2-one | EC 1.3.1.M14; MetaCyc RXN-18646
rxn44118 | unnamed reaction | NADP + delta-anaerubin <=> NADPH + H+ + (4Z,10Z,14E)-8,12-bis(2-carboxyethyl)-3,7,13,18-tetramethyl-1,2,17-trivinyl-23,24-dihydrobilin | EC 1.3.1.M12; MetaCyc RXN-18463
rxn44236 | unnamed reaction | NAD-P-OR-NOP + 3-[(2S,5R)-5-hydroxy-7-oxabicyclo[4.1.0]heptan-2-yl]-2-oxopropanoate <=> H+ + NADH-P-OR-NOP + 3-[(2E,5R)-5-hydroxy-7-oxabicyclo[4.1.0]heptan-2-ylidene]-2-oxopropanoate | EC 1.3.1.aa; MetaCyc RXN-16298
rxn00719 | 5,6-Dihydrouracil:NAD+ oxidoreductase | NAD + Hydrouracil <=> NADH + H+ + Uracil | EC 1.3.1.1; KEGG R00977; MetaCyc DIHYDROURACIL-DEHYDROGENASE-NAD+-RXN; Rhea 20189, 20190, 20191, 20192; also called 5,6-dihydropyrimidine:NAD+ oxidoreductase; dihydropyrimidine dehydrogenase; dihydropyrimidine dehydrogenase (NAD+); dihydrothymine dehydrogenase
rxn01027 | 5,6-Dihydrothymine:NAD+ oxidoreductase | NAD + Dihydrothymine <=> NADH + H+ + Thymine | EC 1.3.1.1; KEGG R01414; MetaCyc RXN0-6565; Rhea 28791, 28792, 28793, 28794; also called 5,6-dihydropyrimidine:NAD+ oxidoreductase; dihydropyrimidine dehydrogenase; dihydropyrimidine dehydrogenase (NAD+); dihydrothymine dehydrogenase
rxn00720 | 5,6-Dihydrouracil:NADP+ oxidoreductase | NADP + Hydrouracil <=> NADPH + H+ + Uracil | EC 1.3.1.2; KEGG R00978; MetaCyc 1.3.1.2-RXN; BiGG DURAD; Rhea 18093, 18094, 18095, 18096; also called 4,5-dihydrothymine: oxidoreductase; 5,6-dihydrouracil:NADP+ 5-oxidoreductase; DHPDH; DHU dehydrogenase
rxn01028 | 5,6-Dihydrothymine:NADP+ oxidoreductase | NADP + Dihydrothymine <=> NADPH + H+ + Thymine | EC 1.3.1.2; KEGG R01415; MetaCyc RXN-11209; Rhea 58284, 58285, 58286, 58287
rxn11754 | 5,6-dihydro-5-fluorouracil:NADP+ 5-oxidoreductase | NADPH + H+ + 5-FU => NADP + 5-Fluorodihydrouracil | EC 1.3.1.2; KEGG R08226
rxn27484 | DHU dehydrogenase | NADP + Hydrouracil <=> NADPH + H+ + Uracil | EC 1.3.1.2; KEGG R00978; MetaCyc 1.3.1.2-RXN; BiGG DURAD; Rhea 18093, 18094, 18095, 18096; also called 4,5-dihydrothymine: oxidoreductase; 5,6-Dihydrouracil:NADP+ oxidoreductase; 5,6-dihydrouracil:NADP+ 5-oxidoreductase; DHPDH; obsolete duplicate of rxn00720
rxn37706 | RXN-11209.d | NADP + Dihydrothymine <=> NADPH + H+ + Thymine | EC 1.3.1.2; KEGG R01415; MetaCyc RXN-11209; Rhea 58284, 58285, 58286, 58287; also called 5,6-Dihydrothymine:NADP+ oxidoreductase; obsolete duplicate of rxn01028
rxn01900 | 5beta-Cholestan-3-one:NADP+ 4,5-oxidoreductase | NADP + Coprostan-3-one <=> NADPH + H+ + Cholestenone | EC 1.3.1.3; KEGG R02609; MetaCyc CHOLESTENONE-5-BETA-REDUCTASE-RXN; Rhea 11524, 11525, 11526, 11527; also called 3-oxo-5beta-steroid:NADP+ delta4-oxidoreductase; 3-oxo-delta4-steroid 5beta-reductase; 4,5beta-dihydrocortisone:NADP+ delta4-oxidoreductase; 5beta-reductase
rxn02039 | 11beta,17alpha,21-Trihydroxy-5beta-pregnane-3,20-dione:NADP+ delta4-oxidoreductase | NADP + 5beta-Pregnane-11beta,17alpha,21-triol-3,20-dione <=> NADPH + H+ + Cortisol | EC 1.3.1.3; KEGG R02841; Rhea 46644, 46645, 46646, 46647; also called 11beta,17alpha,21-Trihydroxy-5beta-pregnane-3,20-dione:NADP+; 3-Oxo-5beta-steroid:NADP+ delta4-oxidoreductase
rxn02070 | 17alpha,21-dihydroxy-5beta-pregnane-3,11,20-trione:NADP+ delta4-oxidoreductase | NADP + 4,5beta-Dihydrocortisone <=> NADPH + H+ + Cortisone | EC 1.3.1.3; KEGG R02893; MetaCyc CORTISONE-BETA-REDUCTASE-RXN; Rhea 14037, 14038, 14039, 14040; also called 17alpha,21-dihydroxy-5beta-pregnane-3,11,20-trione:NADP+; 3-oxo-5beta-steroid:NADP+ delta4-oxidoreductase; 3-oxo-delta4-steroid 5beta-reductase; 4,5beta-dihydrocortisone:NADP+ delta4-oxidoreductase
rxn02636 | 11beta,21-Dihydroxy-3,20-oxo-5beta-pregnan-18-al:NADP+ delta4-oxidoreductase | NADPH + H+ + Aldosterone <=> NADP + 11beta,21-Dihydroxy-3,20-oxo-5beta-pregnan-18-al | EC 1.3.1.3; KEGG R03713; Rhea 46672, 46673, 46674, 46675; also called 11beta,21-Dihydroxy-3,20-oxo-5beta-pregnan-18-al:NADP+
rxn03291 | 7alpha-Hydroxy-5beta-cholestan-3-one:NADP+ delta4-oxidoreductase | NADP + 7alpha-Hydroxy-5beta-cholestan-3-one <=> NADPH + H+ + 7alpha-Hydroxycholest-4-en-3-one | EC 1.3.1.3; KEGG R04817; MetaCyc RXN-9840; Rhea 46640, 46641, 46642, 46643; also called 7alpha-Hydroxy-5beta-cholestan-3-one:(acceptor)
rxn03294 | 7alpha,12alpha-Dihydroxy-5beta-cholestan-3-one:NADP+ delta4-oxidoreductase | NADP + 7alpha,12alpha-Dihydroxy-5beta-cholestan-3-one <=> NADPH + H+ + 7alpha,12alpha-Dihydroxycholest-4-en-3-one | EC 1.3.1.3, 1.3.99.6; KEGG R04823; MetaCyc RXN-9794; Rhea 46632, 46633, 46634, 46635; also called 7alpha,12alpha-Dihydroxy-5beta-cholestan-3-one:(acceptor); 7alpha,12alpha-Dihydroxy-5beta-cholestan-3-one:NADP+; delta4-oxidoreductase
rxn14099 | 5beta-androstane-3,17-dione:NADP+ 4,5-oxidoreductase | NADP + 5beta-Androstane-3,17-dione <=> NADPH + H+ + Androstenedione | EC 1.3.1.3; KEGG R01835; MetaCyc RXN-16513; Rhea 46656, 46657, 46658, 46659
rxn14291 | 5beta-dihydrotestosterone:NADP+ 4,5-oxidoreductase | NADP + 5beta-Dihydrotestosterone <=> NADPH + H+ + Testosterone | EC 1.3.1.3; KEGG R02498; Rhea 46636, 46637, 46638, 46639
rxn14379 | 11beta,21-dihydroxy-5beta-pregnane-3,20-dione:NADP+ 4,5-oxidoreductase | NADP + 5beta-Pregnane-11beta,21-diol-3,20-dione <=> NADPH + H+ + Corticosterone | EC 1.3.1.3; KEGG R03850; Rhea 46664, 46665, 46666, 46667; also called 11beta,21-dihydroxy-5beta-pregnane-3,20-dione:NADP+4,5-oxidoreductase
rxn02069 | 4,5alpha-dihydrocortisone:NADP+ delta4-oxidoreductase | NADP + 4,5alpha-Dihydrocortisone <=> NADPH + H+ + Cortisone | EC 1.3.1.4; KEGG R02892; MetaCyc CORTISONE-ALPHA-REDUCTASE-RXN; also called NADPH:delta4-3-oxosteroid-5alpha-oxidoreductase; cortisone alpha-reductase; cortisone delta4-5alpha-reductase; delta4-3-ketosteroid reductase (5alpha)
rxn02670 | 23,24-dihydrocucurbitacin:NAD+ delta23-oxidoreductase | NAD + 23,24-Dihydrocucurbitacin <=> NADH + H+ + Cucurbitacin | EC 1.3.1.5; KEGG R03763
rxn02671 | 23,24-dihydrocucurbitacin:NADP+ delta23-oxidoreductase | NADP + 23,24-Dihydrocucurbitacin <=> NADPH + H+ + Cucurbitacin | EC 1.3.1.5; KEGG R03764
rxn19331 | NAD(P)H: cucurbitacin B delta23-oxidoreductase | 23,24-dihydrocucurbitacin B + NAD-P-OR-NOP <=> H+ + Cucurbitacin B + NADH-P-OR-NOP | EC 1.3.1.5; MetaCyc CUCURBITACIN-DELTA-23-REDUCTASE-RXN; also called 23,24-dihydrocucurbitacin:NAD(P)+ delta23-oxidoreductase; cucurbitacin delta23-reductase
rxn36669 | NAD(P)H: cucurbitacin B delta23-oxidoreductase | NADPH + H+ + Cucurbitacin B => NADP + 23,24-dihydrocucurbitacin B | EC 1.3.1.5; dG'0 -15.5 +/- 0.4 kcal/mol (eQuilibrator); MetaCyc CUCURBITACIN-DELTA-23-REDUCTASE-RXN; also called 23,24-dihydrocucurbitacin:NAD(P)+ delta23-oxidoreductase; cucurbitacin delta23-reductase
rxn36670 | NAD(P)H: cucurbitacin B delta23-oxidoreductase | NADH + H+ + Cucurbitacin B => NAD + 23,24-dihydrocucurbitacin B | EC 1.3.1.5; dG'0 -15.5 +/- 0.4 kcal/mol (eQuilibrator); MetaCyc CUCURBITACIN-DELTA-23-REDUCTASE-RXN; also called 23,24-dihydrocucurbitacin:NAD(P)+ delta23-oxidoreductase; cucurbitacin delta23-reductase